Bromides
Mus musculus, Comparative Toxicogenomics Database, MeSH D001965

Interactions in context:
- BEST1 protein results in increased transport of Bromides (PMID 19828819)
- PAR-1-activating peptide promotes the reaction [BEST1 protein results in increased transport of Bromides] (PMID 19828819)
